Pathway: peptidoglycan biosynthesis
Organism: Enterococcus gallinarum

Class: Cell wall biogenesis

Member: D-alanine--D-alanine ligase, gene ddl, UniProt Q47823, EC 6.3.2.4
  2 D-alanine + ATP = D-alanyl-D-alanine + ADP + phosphate + H(+) [RHEA:11224]
  Cofactors: Mg(2+), Mn(2+)
  Location: Cytoplasm
  Function: Cell wall formation.
